T12B3.3, Protein T12B3.3 (Caenorhabditis elegans)
=================================================

Lipid-related gene in the LIPID MAPS Proteome Database (LMP008226). Gene ID 177509. UniProt Q9UAW8.

Synonyms: CELE_T12B3.3
GO function: glycerophosphodiester phosphodiesterase activity (IEA)
GO process: glycerol metabolic process (IEA); lipid metabolic process (IEA)
Domains: Glycerophosphoryl diester phosphodiesterase; PLC-like phosphodiesterase, TIM beta/alpha-barrel domain; Uncharacterised_PGPGW_TM